Pathway figure: Enriched Environment and Exercise Enhance Stem Cell Therapy for Stroke, Parkinson’s Disease, and Huntington’s Disease
Paper: Enriched Environment and Exercise Enhance Stem Cell Therapy for Stroke, Parkinson’s Disease, and Huntington’s Disease. Reed Berlet, et al. Front Cell Dev Biol. 2022;10:798826. PMC8927702, F4

Caption: A diagram of the classical and simplified functional circuit of the basal ganglia. Dopaminergic neurons from the substantia nigra pars compacta (SNc) project to the medium spiny neurons (MSNs) of the striatum and modulate the direct and indirect pathway activity to modulate inhibition by the thalamus (VA/VL). Green arrows signify glutamatergic excitatory neurons and red arrows signify GABA expressing inhibitory neurons. enk, enkephalin; SP, Substance P; GPe, globus pallidus, external segment; GPi, globus pallidus, internal segment; SNc, substantia nigra pars compacta; SNr, substantia nigra pars reticulata; STN, subthalamic nucleus; VA/VL, ventral anterior/ventral lateral nucleus of the thalamus; D1r, D1 dopaminergic Gs coupled receptor; D2r dopaminergic Gi coupled receptor. Adapted from ().
